EC 1.2.1.16: succinate-semialdehyde dehydrogenase [NAD(P)(+)]

Reaction catalysed:
- succinate semialdehyde + NADP(+) + H2O = succinate + NADPH + 2 H(+)
- succinate semialdehyde + NAD(+) + H2O = succinate + NADH + 2 H(+)
Class: Oxidoreductases (EC 1.-.-.-) > Acting on the aldehyde or oxo group of donors (EC 1.2.-.-) > With NAD(+) or NADP(+) as acceptor (EC 1.2.1.-)
Rhea reactions: succinate semialdehyde + NADP(+) + H2O = succinate + NADPH + 2 H(+) (RHEA:13213); succinate semialdehyde + NAD(+) + H2O = succinate + NADH + 2 H(+) (RHEA:13217)
Pathways recorded on its proteins:
- Amino-acid degradation; 4-aminobutanoate degradation (4)
- Alkaloid degradation; nicotine degradation (1)

Swiss-Prot proteins (6 in 5 organisms):
- Escherichia coli (strain K12): sad (P76149)
- Mycobacterium bovis (strain ATCC BAA-935 / AF2122/97): gabD1 (Q7U2I0)
- Paenarthrobacter nicotinovorans (Arthrobacter nicotinovorans): sad (Q8GAI8)
- Saccharomyces cerevisiae (strain ATCC 204508 / S288c) (Baker's yeast): UGA2 (P38067)
- Schizosaccharomyces pombe (strain 972 / ATCC 24843) (Fission yeast): ssd1 (Q9US47), ssd2 (Q9UTM8)
